Curated chemical-gene interactions, Comparative Toxicogenomics Database
Organism: Mus musculus

The compound results in decreased activity of protein:
- Crebbp, Ep300, Kat2b (PMID 31927229)

The compound results in decreased expression of protein:
- Ep300 (PMID 23297412)

Interactions in context:
- the compound inhibits the reaction [Dronabinol results in increased expression of BDNF mRNA] (PMID 28481360)
- [the compound inhibits the reaction [Sodium Fluoride results in increased acetylation of TRP53 protein]] which results in decreased cleavage of CASP3 protein (PMID 31927229)
- the compound inhibits the reaction [Dronabinol results in increased expression of KL mRNA] (PMID 28481360)
- the compound binds to and results in decreased activity of MMP2 protein (PMID 22745359)
- the compound binds to and results in decreased activity of MMP9 protein (PMID 22745359)
- the compound affects the reaction [Dronabinol affects the expression of SYN1 protein] (PMID 28481360)
- the compound inhibits the reaction [Sodium Fluoride results in increased acetylation of TRP53 protein] (PMID 31927229)

Effects on cell and tissue processes:
- the compound inhibits the reaction [Dronabinol results in increased cognition] (PMID 28481360)
- the compound affects the reaction [Dronabinol affects histone H3-K9 acetylation], in Hippocampus (PMID 28481360)

Compound: anacardic acid (MeSH C088115)
